Reaction: ITP:D-fructose-6-phosphate 1-phosphotransferase
KEGG reaction R00770

[Equation]
ITP + D-Fructose 6-phosphate <=> IDP + D-Fructose 1,6-bisphosphate

[Compounds]
- ITP (C00081, C10H15N4O14P3)
- D-Fructose 6-phosphate (C00085, C6H13O9P)
- IDP (C00104, C10H14N4O11P2)
- D-Fructose 1,6-bisphosphate (C00354, C6H14O12P2)

[Substrate-product pairs]
- ITP / IDP (RC00002)
- D-Fructose 6-phosphate / D-Fructose 1,6-bisphosphate (RC00017)

[Enzymes]
- 6-phosphofructokinase (EC 2.7.1.11)
